A mathematical model (Mammalia)


Species
- PolyQ: initial 1000; UniProt P42858 HTT
- Proteasome: initial 1000; GO:0000502
- NatP: initial 19500
- MisP: initial 0
- MisP_Proteasome: initial 0
- AggP1: initial 0
- AggP2: initial 0
- AggP3: initial 0
- AggP4: initial 0
- AggP5: initial 0
- AggPolyQ1: initial 0
- AggPolyQ2: initial 0
- AggPolyQ3: initial 0
- AggPolyQ4: initial 0
- AggPolyQ5: initial 0
- SeqAggP: initial 0
- AggP_Proteasome: initial 0
- mRFPu: initial 300
- mRFPu_Proteasome: initial 0
- PolyQ_Proteasome: initial 0
- ROS: initial 10
- p38_P: initial 0
- p38: initial 100
- Source: initial 1; fixed
- Sink: initial 1; fixed
- p38death: initial 0
- PIdeath: initial 0

Reactions
1. polyQSynthesis: Source => PolyQ
   rate = ksynPolyQ * Source * kalive
2. polyqProteasomeBinding: PolyQ + Proteasome => PolyQ_Proteasome
   rate = kbinPolyQ * PolyQ * Proteasome * kalive
3. polyqProteasomeRelease: PolyQ_Proteasome => PolyQ + Proteasome
   rate = krelPolyQ * PolyQ_Proteasome * kalive
4. PolyQDegradation: PolyQ_Proteasome => Proteasome
   rate = kdegPolyQ * PolyQ_Proteasome * kalive * kproteff
5. mRFPuSynthesis: Source => mRFPu
   rate = ksynmRFPu * Source * kalive
6. mRFPuProteasomeBinding: mRFPu + Proteasome => mRFPu_Proteasome
   rate = kbinmRFPu * mRFPu * Proteasome * kalive
7. mRFPuProteasomeRelease: mRFPu_Proteasome => mRFPu + Proteasome
   rate = krelmRFPu * mRFPu_Proteasome * kalive
8. mRFPuDegradation: mRFPu_Proteasome => Proteasome
   rate = kdegmRFPu * mRFPu_Proteasome * kalive * kproteff
9. PolyQAggregation1: 2 PolyQ + ROS => AggPolyQ1 + ROS
   rate = kaggPolyQ * PolyQ * (PolyQ - 1) * 0.5 * ROS^2 / (10^2 + ROS^2) * kalive
10. PolyQAggregation2: PolyQ + AggPolyQ1 + ROS => AggPolyQ2 + ROS
   rate = kaggPolyQ * PolyQ * AggPolyQ1 * ROS^2 / (10^2 + ROS^2) * kalive
11. PolyQAggregation3: PolyQ + AggPolyQ2 + ROS => AggPolyQ3 + ROS
   rate = kaggPolyQ * PolyQ * AggPolyQ2 * ROS^2 / (10^2 + ROS^2) * kalive
12. PolyQAggregation4: PolyQ + AggPolyQ3 + ROS => AggPolyQ4 + ROS
   rate = kaggPolyQ * PolyQ * AggPolyQ3 * ROS^2 / (10^2 + ROS^2) * kalive
13. PolyQAggregation5: PolyQ + AggPolyQ4 + ROS => AggPolyQ5 + ROS
   rate = kaggPolyQ * PolyQ * AggPolyQ4 * ROS^2 / (10^2 + ROS^2) * kalive
14. PolyQDisaggregation5: AggPolyQ5 => PolyQ + AggPolyQ4
   rate = kdisaggPolyQ5 * AggPolyQ5 * kalive
15. PolyQDisaggregation4: AggPolyQ4 => PolyQ + AggPolyQ3
   rate = kdisaggPolyQ4 * AggPolyQ4 * kalive
16. PolyQDisaggregation3: AggPolyQ3 => PolyQ + AggPolyQ2
   rate = kdisaggPolyQ3 * AggPolyQ3 * kalive
17. PolyQDisaggregation2: AggPolyQ2 => PolyQ + AggPolyQ1
   rate = kdisaggPolyQ2 * AggPolyQ2 * kalive
18. PolyQDisaggregation1: AggPolyQ1 => 2 PolyQ
   rate = kdisaggPolyQ1 * AggPolyQ1 * kalive
19. PolyQInclusionFormation: PolyQ + AggPolyQ5 => 7 SeqAggP
   rate = kaggPolyQ * PolyQ * AggPolyQ5 * kalive
20. PolyQInclusionGrowth: PolyQ + SeqAggP => 2 SeqAggP
   rate = kseqPolyQ * PolyQ * SeqAggP * kalive
21. ProteasomeInhibition1: AggPolyQ1 + Proteasome => AggP_Proteasome
   rate = kinhprot * AggPolyQ1 * Proteasome * kalive
22. ProteasomeInhibition2: AggPolyQ2 + Proteasome => AggP_Proteasome
   rate = kinhprot * AggPolyQ2 * Proteasome * kalive
23. ProteasomeInhibition3: AggPolyQ3 + Proteasome => AggP_Proteasome
   rate = kinhprot * AggPolyQ3 * Proteasome * kalive
24. ProteasomeInhibition4: AggPolyQ4 + Proteasome => AggP_Proteasome
   rate = kinhprot * AggPolyQ4 * Proteasome * kalive
25. ProteasomeInhibition5: AggPolyQ5 + Proteasome => AggP_Proteasome
   rate = kinhprot * AggPolyQ5 * Proteasome * kalive
26. mRFPuProteasomeSequestering: mRFPu_Proteasome + SeqAggP => 2 SeqAggP
   rate = kseqmRFPuProt * mRFPu_Proteasome * SeqAggP * kalive
27. mRFPuSequestering: mRFPu + SeqAggP => 2 SeqAggP
   rate = kseqmRFPu * mRFPu * SeqAggP * kalive
28. ROSgenerationBasal: Source => ROS
   rate = kgenROS * Source * kalive
29. ROSgenerationSmallAggPolyQ1: AggPolyQ1 => AggPolyQ1 + ROS
   rate = kgenROSAggP * AggPolyQ1 * kalive
30. ROSgenerationSmallAggPolyQ2: AggPolyQ2 => AggPolyQ2 + ROS
   rate = kgenROSAggP * AggPolyQ2 * kalive
31. ROSgenerationSmallAggPolyQ3: AggPolyQ3 => AggPolyQ3 + ROS
   rate = kgenROSAggP * AggPolyQ3 * kalive
32. ROSgenerationSmallAggPolyQ4: AggPolyQ4 => AggPolyQ4 + ROS
   rate = kgenROSAggP * AggPolyQ4 * kalive
33. ROSgenerationSmallAggPolyQ5: AggPolyQ5 => AggPolyQ5 + ROS
   rate = kgenROSAggP * AggPolyQ5 * kalive
34. ROSgenerationAggPProteasome: AggP_Proteasome => AggP_Proteasome + ROS
   rate = kgenROSAggP * AggP_Proteasome * kalive
35. ROSremoval: ROS => Sink
   rate = kremROS * ROS * kalive
36. p38activation: ROS + p38 => ROS + p38_P
   rate = kactp38 * ROS * p38 * kalive
37. p38inactivation: p38_P => p38
   rate = kinactp38 * p38_P * kalive
38. AggP_ProteasomeSequestering: AggP_Proteasome + SeqAggP => 2 SeqAggP
   rate = kseqAggPProt * AggP_Proteasome * SeqAggP * kalive
39. PolyQ_ProteasomeSequestering: PolyQ_Proteasome + SeqAggP => 2 SeqAggP
   rate = kseqPolyQProt * PolyQ_Proteasome * SeqAggP * kalive
40. MisP_ProteasomeSequestering: MisP_Proteasome + SeqAggP => 2 SeqAggP
   rate = kseqMisPProt * MisP_Proteasome * SeqAggP * kalive
41. ProteinSynthesis: Source => NatP
   rate = ksynNatP * Source * kalive
42. Misfolding: NatP + ROS => MisP + ROS
   rate = kmisfold * NatP * ROS * kalive
43. Refolding: MisP => NatP
   rate = krefold * MisP * kalive
44. MisP_ProteasomeBinding: MisP + Proteasome => MisP_Proteasome
   rate = kbinMisPProt * MisP * Proteasome * kalive
45. MisP_ProteasomeRelease: MisP_Proteasome => MisP + Proteasome
   rate = krelMisPProt * MisP_Proteasome * kalive
46. MisP_Degradation: MisP_Proteasome => Proteasome
   rate = kdegMisP * MisP_Proteasome * kalive * kproteff
47. MisP_Aggregation1: 2 MisP => AggP1
   rate = kaggMisP * MisP * (MisP - 1) * 0.5 * kalive
48. MisP_Aggregation2: MisP + AggP1 => AggP2
   rate = kagg2MisP * MisP * AggP1 * kalive
49. MisP_Aggregation3: MisP + AggP2 => AggP3
   rate = kagg2MisP * MisP * AggP2 * kalive
50. MisP_Aggregation4: MisP + AggP3 => AggP4
   rate = kagg2MisP * MisP * AggP3 * kalive
51. MisP_Aggregation5: MisP + AggP4 => AggP5
   rate = kagg2MisP * MisP * AggP4 * kalive
52. MisP_Disaggregation1: AggP1 => 2 MisP
   rate = kdisaggMisP1 * AggP1 * kalive
53. MisP_Disaggregation2: AggP2 => MisP + AggP1
   rate = kdisaggMisP2 * AggP2 * kalive
54. MisP_Disaggregation3: AggP3 => MisP + AggP2
   rate = kdisaggMisP3 * AggP3 * kalive
55. MisP_Disaggregation4: AggP4 => MisP + AggP3
   rate = kdisaggMisP4 * AggP4 * kalive
56. MisP_Disaggregation5: AggP5 => MisP + AggP4
   rate = kdisaggMisP5 * AggP5 * kalive
57. MisP_InclusionFormation: MisP + AggP5 => 7 SeqAggP
   rate = kagg2MisP * MisP * AggP5 * kalive
58. MisPInclusionGrowth: MisP + SeqAggP => 2 SeqAggP
   rate = kseqMisP * MisP * SeqAggP * kalive
59. ProteasomeInhibitionAggP1: AggP1 + Proteasome => AggP_Proteasome
   rate = kinhprot * AggP1 * Proteasome * kalive
60. ProteasomeInhibitionAggP2: AggP2 + Proteasome => AggP_Proteasome
   rate = kinhprot * AggP2 * Proteasome * kalive
61. ProteasomeInhibitionAggP3: AggP3 + Proteasome => AggP_Proteasome
   rate = kinhprot * AggP3 * Proteasome * kalive
62. ProteasomeInhibitionAggP4: AggP4 + Proteasome => AggP_Proteasome
   rate = kinhprot * AggP4 * Proteasome * kalive
63. ProteasomeInhibitionAggP5: AggP5 + Proteasome => AggP_Proteasome
   rate = kinhprot * AggP5 * Proteasome * kalive
64. ROSgenerationSmallAggP1: AggP1 => AggP1 + ROS
   rate = kgenROSAggP * AggP1 * kalive
65. ROSgenerationSmallAggP2: AggP2 => AggP2 + ROS
   rate = kgenROSAggP * AggP2 * kalive
66. ROSgenerationSmallAggP3: AggP3 => AggP3 + ROS
   rate = kgenROSAggP * AggP3 * kalive
67. ROSgenerationSmallAggP4: AggP4 => AggP4 + ROS
   rate = kgenROSAggP * AggP4 * kalive
68. ROSgenerationSmallAggP5: AggP5 => AggP5 + ROS
   rate = kgenROSAggP * AggP5 * kalive
69. p38_P_ROS_Generation: p38_P => p38_P + ROS
   rate = kgenROSp38 * p38_P * kp38act * kalive
70. ROSgenerationSeqAggP: SeqAggP => SeqAggP + ROS
   rate = kgenROSSeqAggP * SeqAggP * kalive
71. P38DeathPathway: p38_P => p38_P + p38death
   rate = kp38death * p38_P * kalive * kp38act
72. PIDeathPathway: AggP_Proteasome => AggP_Proteasome + PIdeath
   rate = kPIdeath * AggP_Proteasome * kalive

Rules and equations
- oligomers = AggPolyQ1 + AggPolyQ2 + AggPolyQ3 + AggPolyQ4 + AggPolyQ5

Parameters
kaggPolyQ = 5e-08; kdisaggPolyQ1 = 5e-07; kdisaggPolyQ2 = 4e-07; kdisaggPolyQ3 = 3e-07; kdisaggPolyQ4 = 2e-07; kdisaggPolyQ5 = 1e-07; kseqPolyQ = 8e-07; kinhprot = 5e-09; kaggMisP = 1e-11; kagg2MisP = 1e-10; kdisaggMisP1 = 5e-07; kdisaggMisP2 = 4e-07
kdisaggMisP3 = 3e-07; kdisaggMisP4 = 2e-07; kdisaggMisP5 = 1e-07; ksynmRFPu = 0.138; kbinmRFPu = 5e-07; krelmRFPu = 1e-08; kdegmRFPu = 0.005; ksynPolyQ = 0.007; kbinPolyQ = 5e-08; krelPolyQ = 1e-09; kdegPolyQ = 0.0025; kgenROS = 0.0017
kremROS = 0.0002; kgenROSAggP = 5e-06; kgenROSSeqAggP = 1e-07; kactp38 = 5e-06; kinactp38 = 0.002; kseqMisP = 1e-09; kseqAggPProt = 5e-07; kseqPolyQProt = 5e-07; kseqMisPProt = 5e-07; kseqmRFPuProt = 5e-07; kseqmRFPu = 1e-10; ksynNatP = 2.4
kmisfold = 2e-06; krefold = 8e-05; kbinMisPProt = 5e-08; krelMisPProt = 1e-08; kdegMisP = 0.01; kgenROSp38 = 0.0007; kp38act = 1; kp38death = 9e-08; kPIdeath = 2.5e-08; kproteff = 1; kalive = 1

Events
- PIcellDeath: when PIdeath > 0, set kalive = 0
- p38cellDeath: when p38death > 0, set kalive = 0

This is Tang2010_PolyGlutamate (BioModels BIOMD0000000285).

Organism: Mammalia
Publication: PMID 20885783
Annotated as: GO:0009405, GO:0018095, DOID:1289

This a model from the article:
Experimental and computational analysis of polyglutamine-mediated cytotoxicity.
Tang MY, Proctor CJ, Woulfe J, Gray DA. PLoS Comput Biol.2010 Sep 23;6(9). 20885783,
Abstract:
Expanded polyglutamine (polyQ) proteins are known to be the causative agents of a number of human neurodegenerative diseases but the molecular basis of their cytoxicity is still poorly understood. PolyQ tracts may impede the activity of the proteasome, and evidence from single cell imaging suggests that the sequestration of polyQ into inclusion bodies can reduce the proteasomal burden and promote cell survival, at least in the short term. The presence of misfolded protein also leads to activation of stress kinases such as p38MAPK, which can be cytotoxic. The relationships of these systems are not well understood. We have used fluorescent reporter systems imaged in living cells, and stochastic computer modeling to explore the relationships of polyQ, p38MAPK activation, generation of reactive oxygen species (ROS), proteasome inhibition, and inclusion body formation. In cells expressing a polyQ protein inclusion, body formation was preceded by proteasome inhibition but cytotoxicity was greatly reduced by administration of a p38MAPK inhibitor. Computer simulations suggested that without the generation of ROS, the proteasome inhibition and activation of p38MAPK would have significantly reduced toxicity. Our data suggest a vicious cycle of stress kinase activation and proteasome inhibition that is ultimately lethal to cells. There was close agreement between experimental data and the predictions of a stochastic computer model, supporting a central role for proteasome inhibition and p38MAPK activation in inclusion body formation and ROS-mediated cell death.